# mxaD protein
KEGG ortholog K16260
Symbol: mxaD

[Pathways]
- Methane metabolism (map00680)
- Metabolic pathways (map01100)
- Microbial metabolism in diverse environments (map01120)
